Pathway figure: LPS/TLR-4 signaling pathway.Notes: LPS is delivered to CD14 by LBP, which in turn transfers LPS to TLR-4
Paper: Attenuated mRNA expression of inflammatory mediators in neonatal rat lung following lipopolysaccharide treatment. Valerie Le Rouzic, et al. J Inflamm Res. 2012;5:99-109. PMC3461607, F1
Candidate Homo sapiens genes, from OCR of the figure and alias matching: LBP, CD14, TLR6, TLR2, TLR1, TLR5, MYD88, IL1B

Caption: Overview of LPS/TLR-4 signaling pathway.Notes: LPS is delivered to CD14 by LBP, which in turn transfers LPS to TLR-4. Upon LPS binding, TLR-4 initiates the MyD88-dependent and MyD88-independent pathways. The MyD88-dependent pathway ultimately upregulates the production of inflammatory mediators including cytokines and chemokines, and the MyD88-independent pathway ultimately increases the production of Type I interferons.Abbreviations: LBP, LPS-binding protein; LPS, lipopolysaccharide; MCP, monocyte chemotactic protein; MIP, macrophage inflammatory protein; MyD88, myeloid differentiation marker 88; TLR, toll-like receptor; TNF-α, tumor necrosis factor-α; TRIF, TIR domain-containing adaptor inducing IFN-β.
